Reaction: 2-hydroxylamino-4,6-dinitrotoluene + a reduced two electron carrier = 2-amino-4,6-dinitrotoluene + Acceptor + H2O
Not balanced or not checked.
Compounds:
- 2-hydroxylamino-4,6-dinitrotoluene (MNXM2475; chebi:19644), C7H7N3O5, charge 0, SMILES CC1=C([N+](=O)[O-])C=C([N+](=O)[O-])C=C1NO
- a reduced two electron carrier (MNXM36; metacycM:Donor-H2), H4*, charge 0, SMILES [H][*]([H])([H])[H]
- 2-amino-4,6-dinitrotoluene (MNXM3456; chebi:19452), C7H7N3O4, charge 0, SMILES CC1=C([N+](=O)[O-])C=C([N+](=O)[O-])C=C1N
- Acceptor (MNXM8975; keggC:C00028)
- H2O (WATER; mnx:WATER), H2O, charge 0, SMILES [H]O[H]

The same reaction in each source database:
- MetaCyc: 2-hydroxylamino-4,6-dinitrotoluene + a reduced two electron carrier + H+ => 2-amino-4,6-dinitrotoluene + H2O + an oxidized electron carrier
- ModelSEED: H+ + 2-Hydroxylamino-4,6-dinitrotoluene + Donor-H2 = H2O + 2-Amino-4,6-dinitrotoluene + Acceptor

Names: 2-hydroxylamino-4,6-dinitrotoluene hydroxylaminoreductase
EC numbers: 1.7.99
Source identifiers: MetaCyc RXN-9744, ModelSEED rxn47525
MetaNetX MNXR122965
